Pyrethrins
Anopheles funestus, Comparative Toxicogenomics Database, MeSH D011722

Effects on cell and tissue processes:
- Pyrethrins results in decreased response to pyrethroid (PMID 28151952)
